Guanidinoacetate N-methyltransferase (gene GAMT, UniProt Q14353, HMDBP00426, locus 19p13.3)

Organism: Homo sapiens
EC: 2.1.1.2
General function: Involved in guanidinoacetate N-methyltransferase activity

Reactions
reaction R01883 (experimental data)

Associated metabolites
Guanidoacetic acid; Creatine (PMID 17336114, 17347380, 17486546); S-Adenosylmethionine; S-Adenosylhomocysteine; Guanidine (PMID 17139284, 17016423, 15533043, 179611, 10592235)

Pathways
3-Phosphoglycerate dehydrogenase deficiency (SMP00721); Arginine and proline metabolism (map00330); Arginine and proline metabolism (map00330); Arginine: Glycine Amidinotransferase Deficiency (AGAT Deficiency) (SMP00362); creatine biosynthesis; Creatine deficiency, guanidinoacetate methyltransferase deficiency (SMP00504); Dihydropyrimidine Dehydrogenase Deficiency (DHPD) (SMP00179); Dimethylglycine Dehydrogenase Deficiency (SMP00484); Dimethylglycine Dehydrogenase Deficiency (SMP00242); Glycine, serine and threonine metabolism (map00260); Glycine, serine and threonine metabolism (map00260); Guanidinoacetate Methyltransferase Deficiency (GAMT Deficiency) (SMP00188); Hyperglycinemia, non-ketotic (SMP00485); Hyperornithinemia with gyrate atrophy (HOGA) (SMP00505); Hyperornithinemia-hyperammonemia-homocitrullinuria [HHH-syndrome] (SMP00506); Hyperprolinemia Type I (SMP00361); Hyperprolinemia Type II (SMP00360); L-arginine:glycine amidinotransferase deficiency (SMP00507); Non Ketotic Hyperglycinemia (SMP00223); Ornithine Aminotransferase Deficiency (OAT Deficiency) (SMP00363); Prolidase Deficiency (PD) (SMP00207); Prolinemia Type II (SMP00208); Sarcosinemia (SMP00244)

Gene Ontology
Biological process: cellular nitrogen compound metabolic process; spermatogenesis; creatine biosynthetic process; regulation of multicellular organism growth; S-adenosylmethionine metabolic process; S-adenosylhomocysteine metabolic process; muscle contraction; organ morphogenesis
Cellular component: cytosol
Molecular function: guanidinoacetate N-methyltransferase activity

References
PMID 15489334, PMID 15057824, PMID 17053785, PMID 8547310, PMID 9325156, PMID 8651275, PMID 12468279, PMID 15108290, PMID 15651030, PMID 16293431, PMID 17101918